UFPM, Cardiovascular disease-drug target-pathway network
The Protective Effects of Shengmai Formula Against Myocardial Injury Induced by Ultrafine Particulate Matter Exposure and Myocardial Ischemia are Mediated by the PI3K/AKT/p38 MAPK/Nrf2 Pathway. Lina Chen, et al. Front Pharmacol. 2021;12:619311. PMC7982744, F4

UFPM, Cardiovascular disease-drug target-pathway network. The red node at the center of the figure corresponds to the Shengmai formula and the surrounding green diamond-shaped nodes are the three Chinese herbal medicines (Ginseng radix et Rhizoma Rubra, Ophiopogonis Radix, and Schisandrae Chinensis Fructus). The round nodes represent the key network targets in the “disease gene-drug target interaction network,” where the red circles (the marked target genes) are candidates for the Shengmai formula, and the others are disease-related genes. The edges represent interactions among cardiovascular disease genes, herbs, and putative targets for the treatment of cardiovascular disease. The different color ovals represent the main pathways from the enrichment analysis of major targets in the “disease gene-drug target interaction network” and the previously described toxicity pathways of UFPM.
